Native ion mobility-mass spectrometry-enabled fast structural interrogation of labile protein surface modifications at the intact protein level
Native ion mobility-mass spectrometry-enabled fast structural interrogation of labile protein surface modifications at the intact protein level. Gongyu Li, et al. Anal Chem. ;94(4):2142-2153. PMC8855572, S1

Hypothetical pathway for iron and Aβ cellular transportation via the TF cycle.
